LysR-type transcriptional regulator (PA2206)

Organism: Pseudomonas aeruginosa PAO1
Location: Cytoplasmic
General function: regulation of response to reactive oxygen species, regulation of transcription, DNA-templated
Specific function: transcription regulatory region DNA binding, sequence-specific DNA binding transcription factor activity

Gene Ontology
Function: transcription regulatory region DNA binding; sequence-specific DNA binding transcription factor activity
Process: regulation of response to reactive oxygen species; regulation of transcription, DNA-templated